Myo-inositol degradation into acetyl-CoA in Bacillus licheniformis (strain ATCC 14580 / DSM 13 / JCM 2505 / CCUG 7422 / NBRC 12200 / NCIMB 9375 / NCTC 10341 / NRRL NRS-1264 / Gibson 46)

Class: Polyol metabolism

Member: Inosose isomerase, gene iolI (BLi04243), UniProt Q65D08, EC 5.3.99.11
  scyllo-inosose = scyllo-inosine [RHEA:25776]
  Cofactors: a divalent metal cation

Sub-pathway: acetyl-CoA from myo-inositol
Step 1 of 7: Inositol 2-dehydrogenase/D-chiro-inositol 3-dehydrogenase, gene iolG (BLi04245), UniProt Q65D06, EC 1.1.1.18, 1.1.1.369
  myo-inositol + NAD(+) = scyllo-inosose + NADH + H(+) [RHEA:16949]
  1D-chiro-inositol + NAD(+) = scyllo-inosine + NADH + H(+) [RHEA:25832]
  Function: Involved in the oxidation of myo-inositol (MI) and D-chiro-inositol (DCI) to 2-keto-myo-inositol (2KMI or 2-inosose) and 1-keto-D-chiro-inositol (1KDCI), respectively.
  Evidence for the pathway: by sequence model
Step 2 of 7: Inosose dehydratase, gene iolE (BLi04247), UniProt Q65D04, EC 4.2.1.44
  scyllo-inosose = 3D-3,5/4-trihydroxycyclohexane-1,2-dione + H2O [RHEA:14065]
  Cofactors: glutathione, Co(2+), Mn(2+)
  Function: Catalyzes the dehydration of inosose (2-keto-myo-inositol, 2KMI or 2,4,6/3,5-pentahydroxycyclohexanone) to 3D-(3,5/4)-trihydroxycyclohexane-1,2-dione (D-2,3-diketo-4-deoxy-epi-inositol).
  Evidence for the pathway: by sequence model
Step 3 of 7: 3D-(3,5/4)-trihydroxycyclohexane-1,2-dione hydrolase, gene iolD (BLi04248), UniProt Q65D03, EC 3.7.1.22
  3D-3,5/4-trihydroxycyclohexane-1,2-dione + H2O = 5-deoxy-D-glucuronate + H(+) [RHEA:25836]
  Cofactors: Mg(2+), thiamine diphosphate
  Evidence for the pathway: by sequence model
Step 4 of 7: 5-deoxy-glucuronate isomerase, gene iolB (BLi04250), UniProt Q65D01, EC 5.3.1.30
  5-deoxy-D-glucuronate = 5-dehydro-2-deoxy-D-gluconate [RHEA:25840]
  Function: Involved in the isomerization of 5-deoxy-glucuronate (5DG) to 5-dehydro-2-deoxy-D-gluconate (DKG or 2-deoxy-5-keto-D-gluconate).
  Evidence for the pathway: by sequence model
Step 5 of 7: 5-dehydro-2-deoxygluconokinase, gene iolC (BLi04249), UniProt Q65D02, EC 2.7.1.92
  5-dehydro-2-deoxy-D-gluconate + ATP = 6-phospho-5-dehydro-2-deoxy-D-gluconate + ADP + H(+) [RHEA:13497]
  Function: Catalyzes the phosphorylation of 5-dehydro-2-deoxy-D-gluconate (2-deoxy-5-keto-D-gluconate or DKG) to 6-phospho-5-dehydro-2-deoxy-D-gluconate (DKGP).
  Evidence for the pathway: by sequence model
Step 6 of 7: 6-phospho-5-dehydro-2-deoxy-D-gluconate aldolase, gene iolJ (BLi04242), UniProt Q65D09, EC 4.1.2.29
  6-phospho-5-dehydro-2-deoxy-D-gluconate = 3-oxopropanoate + dihydroxyacetone phosphate [RHEA:13177]
  Cofactors: Zn(2+)
  Function: Produces dihydroxyacetone phosphate (DHAP or glycerone phosphate) and malonic semialdehyde (MSA or 3-oxopropanoate) from 6-phospho-5-dehydro-2-deoxy-D-gluconate (DKGP).
Step 7 of 7: Malonate-semialdehyde dehydrogenase 1, gene iolA1 (BLi02104), UniProt Q65IX1, EC 1.2.1.27
  3-oxopropanoate + NAD(+) + CoA + H2O => hydrogencarbonate + acetyl-CoA + NADH + H(+) [RHEA:76615]
  2-methyl-3-oxopropanoate + NAD(+) + CoA + H2O => propanoyl-CoA + hydrogencarbonate + NADH + H(+) [RHEA:20804]
  Evidence for the pathway: by sequence model
Step 7 of 7: Malonate-semialdehyde dehydrogenase 2, gene iolA2 (BLi04251), UniProt Q65D00, EC 1.2.1.27
  3-oxopropanoate + NAD(+) + CoA + H2O => hydrogencarbonate + acetyl-CoA + NADH + H(+) [RHEA:76615]
  2-methyl-3-oxopropanoate + NAD(+) + CoA + H2O => propanoyl-CoA + hydrogencarbonate + NADH + H(+) [RHEA:20804]
  Evidence for the pathway: by sequence model
